SNX20: innate immunity interactions
Curated in InnateDB. Organism: Homo sapiens.

ALAS1 interacts with SNX20 (physical association). two hybrid, PMID 25416956